A compound

## Properties
* Formula: C13H22N2O
* Exact mass: 222.1732
* Mol weight: 222.33

## Classification
* Pesticides > Obsolete pesticides > Herbicides > Urea herbicides

This compound is Noruron.
KEGG compound C19111

## Cross-references
* CAS: 18530-56-8
* PubChem: 124489783
* ChEBI: 82233
